Organism: Mycobacterium tuberculosis H37Rv
Source: CoryneRegNet 7

Activated targets (3):
- Rv2147c, cell division protein SepF: site TTCGCGCGATTCGC, experimental (Minch et al. 2015), PMID 25581030
- Rv2331, hypothetical protein: site AAATTCCCAGTTTTCGC and AAATTCCCAGTTTTCGC, experimental (Minch et al. 2015), PMID 25581030
- Rv3587c, membrane protein: site AAACGCGCTTGACCCG, experimental (Minch et al. 2015), PMID 25581030

Regulon: whiB2 regulon
Regulator gene: Rv3260c, transcriptional regulator WhiB2
